MNXR102825: Phosphatidylinositol 4-kinase

Reaction: 1-Phosphatidyl-1D-myo-inositol 4-phosphate (Homo sapiens) + H(+) + ADP = Phosphatidylinositol (homo sapiens) + ATP
Mass and charge balanced.
Compounds:
- 1-Phosphatidyl-1D-myo-inositol 4-phosphate (Homo sapiens) (MNXM1103886; biggM:pail4p_hs), C11H15O16P2*2, charge -3, SMILES [*]C(=O)OC[C@H](COP(=O)([O-])O[C@H]1[C@H](O)[C@@H](O)[C@H](OP(=O)([O-])[O-])[C@@H](O)[C@H]1O)OC([*])=O
- H(+) (MNXM1; mnx:PROTON), H, charge 1, SMILES [H+]
- ADP (MNXM40333; chebi:456216), C10H12N5O10P2, charge -3, SMILES NC1=NC=NC2=C1N=CN2[C@@H]1O[C@H](COP(=O)([O-])OP(=O)([O-])[O-])[C@@H](O)[C@H]1O
- Phosphatidylinositol (homo sapiens) (MNXM1104079; biggM:pail_hs), C11H16O13P*2, charge -1, SMILES [*]C(=O)OC[C@H](COP(=O)([O-])O[C@@H]1[C@H](O)[C@H](O)[C@@H](O)[C@H](O)[C@H]1O)OC([*])=O
- ATP (MNXM3; chebi:30616), C10H12N5O13P3, charge -4, SMILES NC1=NC=NC2=C1N=CN2[C@@H]1O[C@H](COP(=O)([O-])OP(=O)([O-])OP(=O)([O-])[O-])[C@@H](O)[C@H]1O

The same reaction in each source database:
- BiGG PIK4 (Phosphatidylinositol 4-kinase): ADP C10H12N5O10P2 + H+ + 1-Phosphatidyl-1D-myo-inositol 4-phosphate (Homo sapiens) = ATP C10H12N5O13P3 + Phosphatidylinositol (homo sapiens)
- BiGG PIK4n (Phosphatidylinositol 4-kinase, nuclear): ADP C10H12N5O10P2 + H+ + 1-Phosphatidyl-1D-myo-inositol 4-phosphate (Homo sapiens) = ATP C10H12N5O13P3 + Phosphatidylinositol (homo sapiens)
